A KEGG ortholog group

## Functional classification
  KEGG Orthology (KO) > Brite Hierarchies > Protein families: metabolism > Protein phosphatases and associated proteins
  Enzymes > 2. Transferases > 2.1  Transferring one-carbon groups > 2.1.1  Methyltransferases > 2.1.1.233  this ortholog
  Protein phosphatases and associated proteins > Protein serine/threonine phosphatases > Phosphoprotein phosphatases (PPPs) > Protein phosphatase-2 (PP2A) > Other PP2-interacting proteins

This ortholog is [phosphatase 2A protein]-leucine-carboxy methyltransferase.
KEGG ortholog K18203
Symbol: LCMT1
EC: 2.1.1.233

## Genes in model organisms
  Homo sapiens (human): LCMT1
  Mus musculus (house mouse): Lcmt1
  Drosophila melanogaster (fruit fly): CG3793
  Caenorhabditis elegans (nematode): lcmt-1
  Saccharomyces cerevisiae (budding yeast): PPM1
  Rattus norvegicus (rat): Lcmt1
  Danio rerio (zebrafish): lcmt1
  Schizosaccharomyces pombe (fission yeast): ppm1

## References
  De Baere I et al. Purification of porcine brain protein phosphatase 2A leucine carboxyl methyltransferase and cloning of the human homologue. Biochemistry 38:16539-47 (1999) doi:10.1021/bi991646a
